Tetrahydrofolate interconversion in Klebsiella pneumoniae subsp. pneumoniae (strain ATCC 700721 / MGH 78578)

Class: One-carbon metabolism

Member: Bifunctional protein FolD, gene folD (KPN78578_04740), UniProt A6T5R4, EC 1.5.1.5, 3.5.4.9
  (6R)-5,10-methylene-5,6,7,8-tetrahydrofolate + NADP(+) = (6R)-5,10-methenyltetrahydrofolate + NADPH [RHEA:22812]
  (6R)-5,10-methenyltetrahydrofolate + H2O = (6R)-10-formyltetrahydrofolate + H(+) [RHEA:23700]
  Function: Catalyzes the oxidation of 5,10-methylenetetrahydrofolate to 5,10-methenyltetrahydrofolate and then the hydrolysis of 5,10-methenyltetrahydrofolate to 10-formyltetrahydrofolate.
  Evidence for the pathway: by sequence model
Member: Serine hydroxymethyltransferase, gene glyA (KPN78578_28250), UniProt A6TCG5, EC 2.1.2.1
  (6R)-5,10-methylene-5,6,7,8-tetrahydrofolate + glycine + H2O = (6S)-5,6,7,8-tetrahydrofolate + L-serine [RHEA:15481]
  Cofactors: pyridoxal 5'-phosphate
  Location: Cytoplasm
  Evidence for the pathway: by sequence model
